Model for Pho85 control of diverse cellular functions
Cyclin Partners Determine Pho85 Protein Kinase Substrate Specificity In Vitro and In Vivo: Control of Glycogen Biosynthesis by Pcl8 and Pcl10. Dongqing Huang, et al. Mol Cell Biol. 1998 Jun;18(6):3289-3299. PMC108910, F9

Model for Pho85 control of diverse cellular functions. The Pho85 catalytic subunit is targeted to different cellular functions via its association with different cyclins. Pcl1 and Pcl2 specify participation in cell cycle progression although the relevant substrates are not yet identified. Pho80 targets Pho4 phosphorylation and hence controls acid phosphatase (e.g., PHO5) expression. Pcl8 and Pcl10 specify control of glycogen metabolism via glycogen synthase phosphorylation (Gsy). However, we postulate the presence of another input, denoted “X,” into glycogen metabolism. X is required for glycogen synthesis and becomes limiting in snf1 mutants, presumably due to negative regulation by Pho85; however, this negative regulation is not mediated by Pcl8 or Pcl10. X may be a protein not known to be involved in this pathway, or it may be a known protein whose control by Pho85 and Snf1 has not yet been appreciated.

Automatic matches of the figure's words to Homo sapiens gene names (unchecked): LRRN2, ANKRD12, NUFIP2, GYS1, PHF1, PCYOX1, MTF2
